Reaction: 2-Hydroxy-beta-keto-L-tyrosyl-[pcp] <-> 3-Amino-4,7-dihydroxycoumarin (SABIO-RK)